pigk (ZFIN:ZDB-GENE-040625-162)
GO-CAM causal activity model. Organism: Danio rerio.

Annotated activities:
- pigk acts causally upstream of or within detection of mechanical stimulus involved in sensory perception of touch [PMID 20392743]
- pigk acts causally upstream of or within protein localization to cell surface [PMID 20392743]